A drug

[Properties]
- Formula: (C8H15O2)2. Ca
- Exact mass: 326.1770
- Mol weight: 326.48

[Efficacy]
- Anticonvulsant

[Targets]
- ABAT
- SSADH
- GAD
- CACNA1-T

[Pathways of the targets]
- Calcium signaling pathway (hsa04020)
- GABAergic synapse (hsa04727)

[Interactions]
- Drug interaction

[Class]
- Cardiovascular agent
- DG01575  Calcium channel blocker
- DG01573  Calcium channel T type blocker
- Neuropsychiatric agent
- DG03199  Antiepileptic agent
- DG02035  Fatty acid antiepileptic

The drug described above: Calcium valproate
KEGG drug D08667
Also called: Valproic acid calcium salt; Convulsofin (TN)

[Classification]
- Anatomical Therapeutic Chemical (ATC) classification > N NERVOUS SYSTEM > N03 ANTIEPILEPTICS > N03A ANTIEPILEPTICS > N03AG Fatty acid derivatives > N03AG01 Valproic acid
- Drug groups > Cardiovascular agent > DG01575  Calcium channel blocker > DG01573  Calcium channel T type blocker > DG00849  Valproic acid
- Drug groups > Neuropsychiatric agent > DG03199  Antiepileptic agent > DG02035  Fatty acid antiepileptic > DG00849  Valproic acid
- Target-based classification of drugs > Ion channels > Voltage-gated ion channels > Calcium channels > CACNA1-T
- Target-based classification of drugs > Enzymes > Oxidoreductases (EC1) > Dehydrogenases > SSADH
- Target-based classification of drugs > Enzymes > Transferases (EC2) > Aminotransferase > ABAT
- Target-based classification of drugs > Enzymes > Lyases (EC4) > Carboxy-lyases > GAD

[Comment]
- Fatty acid derivative
- Valproic acid is contraindicated in patients with known urea cycle disorders
- ATC code: N03AG01
- Chemical structure group: DG00849
- Product (DG00849): D00399<US> D00304<US> D00710<JP/US>

[Cross-references]
- CAS: 33433-82-8
- PubChem: 96025350
- LigandBox: D08667
- NIKKAJI: J308.487F
